Pathway: glycogen biosynthesis
Organism: Escherichia coli (strain SE11)

Class: Glycan biosynthesis

Member: Glycogen synthase, gene glgA (ECSE_3698), UniProt B6I2Z5, EC 2.4.1.21
  [(1->4)-alpha-D-glucosyl](n) + ADP-alpha-D-glucose = [(1->4)-alpha-D-glucosyl](n+1) + ADP + H(+) [RHEA:18189]
  Function: Synthesizes alpha-1,4-glucan chains using ADP-glucose.
  Evidence for the pathway: by sequence model
Member: Glucose-1-phosphate adenylyltransferase, gene glgC (ECSE_3699), UniProt B6I2Z6, EC 2.7.7.27
  alpha-D-glucose 1-phosphate + ATP + H(+) = ADP-alpha-D-glucose + diphosphate [RHEA:12120]
  Regulation: Allosterically activated by fructose-1,6-bisphosphate (F16BP) and inhibited by AMP.
  Evidence for the pathway: by sequence model
